Pathway figure: On the role of dauer in the adaptation of nematodes to a parasitic lifestyle
Paper: On the role of dauer in the adaptation of nematodes to a parasitic lifestyle. Lieke E. Vlaar, et al. Parasit Vectors. 2021;14:554. PMC8555053, F4
Automatic matches of the figure's words to Homo sapiens gene names (unchecked): PDP1, IST1, IGF1, PDK1, AKT1, AKT2, SGK1, NCR1

Caption: Schematic overview of the dauer signalling pathway in Caenorhabditis elegans consisting of the cGMP signalling pathway, the parallel TGF-β and insulin/IGF-1 pathways, and the concluding DA biosynthetic pathway. The colour scale indicates how conserved each gene is across parasitic nematodes: blue is not conserved, yellow towards red indicates that a gene is less or more conserved. This figure was redrawn from references [, ]
